Danazol
Organism: Homo sapiens

Receptors in cell-cell communication lists:
- AR (Androgen receptor): listed by MetaLinksDB; metabolite binding; score 938; metabolite activation
- ESR1 (Estrogen receptor): listed by MetaLinksDB; metabolite binding; score 937; metabolite inhibition; metabolite activation
- ESR2 (Estrogen receptor beta): listed by MetaLinksDB; metabolite binding; score 508; metabolite inhibition
- ESRRA (Steroid hormone receptor ERR1): listed by MetaLinksDB; metabolite binding; score 347
- ESRRB (Steroid hormone receptor ERR2): listed by MetaLinksDB; metabolite binding; score 347
- ESRRG (Estrogen-related receptor gamma): listed by MetaLinksDB; metabolite binding; score 347
- GNRHR (Gonadotropin-releasing hormone receptor): listed by MetaLinksDB; metabolite binding; score 800; metabolite inhibition
- NR0B1 (Nuclear receptor subfamily 0 group B member 1): listed by MetaLinksDB; metabolite binding; score 347
- NR0B2 (Nuclear receptor subfamily 0 group B member 2): listed by MetaLinksDB; metabolite binding; score 347
- NR1H2 (Oxysterols receptor LXR-beta): listed by MetaLinksDB; metabolite binding; score 347
- NR1H3 (Oxysterols receptor LXR-alpha): listed by MetaLinksDB; metabolite binding; score 347
- NR1H4 (Bile acid receptor): listed by MetaLinksDB; metabolite binding; score 347
- NR1I2 (Nuclear receptor subfamily 1 group I member 2): listed by MetaLinksDB; metabolite binding; score 347
- NR1I3 (Nuclear receptor subfamily 1 group I member 3): listed by MetaLinksDB; metabolite binding; score 569
- NR2C1 (Nuclear receptor subfamily 2 group C member 1): listed by MetaLinksDB; metabolite binding; score 347
- NR2C2 (Nuclear receptor subfamily 2 group C member 2): listed by MetaLinksDB; metabolite binding; score 347
- NR2E1 (Nuclear receptor subfamily 2 group E member 1): listed by MetaLinksDB; metabolite binding; score 347
- NR2F1 (COUP transcription factor 1): listed by MetaLinksDB; metabolite binding; score 347
- NR2F2 (COUP transcription factor 2): listed by MetaLinksDB; metabolite binding; score 347
- NR2F6 (Nuclear receptor subfamily 2 group F member 6): listed by MetaLinksDB; metabolite binding; score 347
- NR3C1 (Glucocorticoid receptor): listed by MetaLinksDB; metabolite binding; score 408
- NR3C2 (Mineralocorticoid receptor): listed by MetaLinksDB; metabolite binding; score 347
- NR6A1 (Nuclear receptor subfamily 6 group A member 1): listed by MetaLinksDB; metabolite binding; score 347
- PGR (Progesterone receptor): listed by MetaLinksDB; metabolite binding; score 956; metabolite activation
- PPARD (Peroxisome proliferator-activated receptor delta): listed by MetaLinksDB; metabolite binding; score 347
- PPARG (Peroxisome proliferator-activated receptor gamma): listed by MetaLinksDB; metabolite binding; score 347
- RARA (Retinoic acid receptor alpha): listed by MetaLinksDB; metabolite binding; score 347
- RARB (Retinoic acid receptor beta): listed by MetaLinksDB; metabolite binding; score 347
- RARG (Retinoic acid receptor gamma): listed by MetaLinksDB; metabolite binding; score 347
- RXRA (Retinoic acid receptor RXR-alpha): listed by MetaLinksDB; metabolite binding; score 347
- RXRB (Retinoic acid receptor RXR-beta): listed by MetaLinksDB; metabolite binding; score 347
- RXRG (Retinoic acid receptor RXR-gamma): listed by MetaLinksDB; metabolite binding; score 347
- THRA (Thyroid hormone receptor alpha): listed by MetaLinksDB; metabolite binding; score 347
- THRB (Thyroid hormone receptor beta): listed by MetaLinksDB; metabolite binding; score 347
- VDR (Vitamin D3 receptor): listed by MetaLinksDB; metabolite binding; score 347